Organism: Salmonella paratyphi A (strain ATCC 9150 / SARB42)

Sub-pathway: (R)-lactate from methylglyoxal
Step 2 of 2: Hydroxyacylglutathione hydrolase, gene gloB (SPA2508), UniProt Q5PFD6, EC 3.1.2.6
  an S-(2-hydroxyacyl)glutathione + H2O = a 2-hydroxy carboxylate + glutathione + H(+) [RHEA:21864]
  Cofactors: Zn(2+)
  Function: Thiolesterase that catalyzes the hydrolysis of S-D-lactoyl-glutathione to form glutathione and D-lactic acid.
  Evidence for the pathway: by sequence model

Pathway: methylglyoxal degradation (secondary metabolite metabolism) in Salmonella paratyphi A (strain ATCC 9150 / SARB42).
